EC 3.4.11.18: methionyl aminopeptidase (BRENDA) (part 10 of 13)
Reaction: release of N-terminal amino acids, preferentially methionine, from peptides and arylamides

Protein in Saccharomyces cerevisiae: studied in [Tsunasawa 1985, Chang 1992, Chang 1990, Zuo 1995, Luo 2003, Walker 1999b]; methionine aminopeptidase 1 [Klinkenberg 1997, Vetro 2002, Walker 1999a]; type I enzyme [Chen 2004]; isoform Map2 [Vetro 2005]
Natural substrates and products in Saccharomyces cerevisiae: glutathione-S-transferase + H2O -> ? (removal of Met(init) from glutathione-S-transferase. Processing of glutathione-S-transferase in yeast relies almost entirely on MetAP1 function) [Vetro 2002]; Met-peptide + H2O -> Met + peptide (the enzyme is responsible for hydrolysis of the initiator methionine residue from the majority of newly synthesized proteins. Potentially important role in the production of recombinant proteins, since failure to correctly remove initiator methionine residues can result in a product that is inactive or immunogenic) [Walker 1999b]
Substrates and products in Saccharomyces cerevisiae: specificity: the enzyme does not cleave amino-terminal methionine when it precedes residues of glutamic acid [Tsunasawa 1985]; specificity: the enzyme cleaves amino-terminal methionine when it precedes residues of threonine [Tsunasawa 1985]; specificity: the enzyme does not cleave amino-terminal methionine when it precedes residues of lysine [Tsunasawa 1985]; specificity: the enzyme cleaves amino-terminal methionine when it precedes residues of valine [Tsunasawa 1985]; specificity: the enzyme does not cleave amino-terminal methionine when it precedes residues of asparagine [Tsunasawa 1985]; specificity: the enzyme does not cleave amino-terminal methionine when it precedes residues of aspartic acid [Tsunasawa 1985]; specificity: the enzyme cleaves amino-terminal methionine when it precedes residues of proline [Tsunasawa 1985]; specificity: the enzyme does not cleave amino-terminal methionine when it precedes residues of leucine [Tsunasawa 1985]; specificity: the enzyme does not cleave amino-terminal methionine when it precedes residues of isoleucine [Tsunasawa 1985]; specificity: the enzyme does not cleave amino-terminal methionine when it precedes residues of arginine [Tsunasawa 1985]; specificity: the enzyme cleaves amino-terminal methionine when it precedes residues of serine [Tsunasawa 1985]; specificity: the enzyme cleaves amino-terminal methionine when it precedes residues of glycine [Tsunasawa 1985]; specificity: the enzyme cleaves amino-terminal methionine when it precedes residues of alanine [Tsunasawa 1985]; specificity: the enzyme does not cleave amino-terminal methionine when it precedes residues of glutamine [Tsunasawa 1985]; Met-Ala-Ser + H2O -> Met + Ala-Ser (also cleaves methionine from other tripeptides with a relatively small and/or uncharged penultimate amino acid residue (Pro, Gly, Val, Thr, or Ser) but not if bulky and/or charged (Arg, His, Leu, Met, or Tyr)) [Chang 1990]; no activity with methionine 4-nitroanilide [Chang 1990]; Met-Ala-Ser + H2O -> Met + Ala-Ser [Zuo 1995, Klinkenberg 1997]; Met-Gly-Met-Met + H2O -> Gly-Met-Met + Met [Zuo 1995]; Met-Gly-Met-Met + H2O -> Met + Gly-Met-Met [Zuo 1995, Klinkenberg 1997]; Met-Pro-Gly + H2O -> ? [Klinkenberg 1997]; Met-Ser-Gly + H2O -> ? [Klinkenberg 1997]; the mutant enzyme prefers substrates, having Ser or Pro at P1', over substrates that contain glycine and alanine at that position. The wild-type enzyme prefers substrates that have Ala, Gly, Ser or Pro at P1'. Amino-terminal Met cannot be removed by either the mutant or wild-type enzyme from substrates having large and charged amino acids at P1' position [Klinkenberg 1997]
Substrates and products in Saccharomyces cerevisiae: glutathione-S-transferase + H2O -> ? [Vetro 2002]; Met-Ala-Ser-His-Arg-Trp-Asp-Trp + H2O -> Met + Ala-Ser-His-Arg-Trp-Asp-Trp [Walker 1999a]; Met-Gly-Ser-His-Arg-Trp-Asp-Trp + H2O -> Met + Gly-Ser-His-Arg-Trp-Asp-Trp [Walker 1999a]; Met-Pro-Ser-His-Arg-Trp-Asp-Trp + H2O -> Met + Pro-Ser-His-Arg-Trp-Asp-Trp [Walker 1999a]; Met-Ser-Ser-His-Arg-Trp-Asp-Trp + H2O -> Met + Ser-Ser-His-Arg-Trp-Asp-Trp [Walker 1999a]; Met-Thr-Ser-His-Arg-Trp-Asp-Trp + H2O -> Met + Thr-Ser-His-Arg-Trp-Asp-Trp [Walker 1999a]; Met-Val-Ser-His-Arg-Trp-Asp-Trp + H2O -> Met + Val-Ser-His-Arg-Trp-Asp-Trp [Walker 1999a, Walker 1999b]; removal of the initiator methionine if the penultimate residue has a small radius of gyration (Gly, Ala, Ser, Thr, Pro, Val and Cys) [Walker 1999a]; Met-Ala-Ser-Trp + H2O -> Met + Ala-Ser-Trp [Walker 1999b]; L-Met-PSI[C(O)S]Gly-L-Phe + H2O -> ? [Chen 2004]
Metals and ions in Saccharomyces cerevisiae: Co2+ (1 mol of wild-type enzyme contains at least 1 mol of Co2+) [Zuo 1995]; Co2+ (1 mol of wild-type enzyme contains 2 mol of zinc ions and at least 1 mol of cobalt ion, whereas 1 mol of the truncated methionine aminopeptidase DELTA2-69 lacking the putative zinc fingers cotains only a trace amount of zinc ions but still contains one mol of cobalt ion) [Zuo 1995]; Zinc (1 mol of wild-type enzyme contains 2 mol of Zn2+, zinc fingers are essential for normal MAP function) [Zuo 1995]; Zn2+ (1 mol of wild-type enzyme contains 2 mol of zinc ions and at least 1 mol of cobalt ion, whereas 1 mol of the truncated methionine aminopeptidase DELTA2-69 lacking the putative zinc fingers cotains only a trace amount of zinc ions but still contains one mol of cobalt ion) [Zuo 1995]; Co2+ (the mutant enzyme contains 0.43 mol of Co2+ per mol. The wild-type enzyme contains 0.75 mol of Co2+ per mol of enzyme) [Klinkenberg 1997]; Zinc (methionine aminopeptidase type 1 requires its N-terminal zinc finger domain for normal function in vivo) [Vetro 2002]; Co2+ (inhibitory above 0.0625 mM) [Chen 2004]; Mn2+ [Chen 2004]; not activating: Ni2+, Mg2+, Ca2+, Cd2+, Cu2+ [Chen 2004]; Zn2+ (inhibitory above 0.031 mM) [Chen 2004]
Inhibitors (-) in Saccharomyces cerevisiae: 1,10-phenanthroline [Chang 1990]; EDTA [Chang 1990]; Hg2+ (HgCl2) [Chang 1990]; nitrilotriacetic acid [Chang 1990]; p-hydroxymercuribenzoate [Chang 1990]; Zn2+ [Chang 1990]; (3R)-amino-(2S)-hydroxyheptanoyl-Ala-Leu methyl ester (IC50: 0.095 mM) [Luo 2003]; 3-(2,2,2-trifluoroacetylamino)pyridine-2-carboxylic acid thiazol-2-ylamide (IC50: 0.00492) [Luo 2003]; 3-(2,2-dimethylpropionylamino)pyridine-2-carboxylic acid thiazol-2-ylamide [Luo 2003]; 3-(2,2-dimethylpropionyloxy)pyridine-2-carboxylic acid thiazol-2-ylamide (IC50: 0.00078 mM) [Luo 2003]; 3-(2-acetyloxybenzoyloxy)pyridine-2-carboxylic acid thiazol-2-ylamide (0.015 mM) [Luo 2003]; 3-(2-fluorobenzoylamino)pyridine-2-carboxylic acid thiazol-2-ylamide (IC50 above 0.1 mM) [Luo 2003]; 3-(2-fluorobenzoyloxy)pyridine-2-carboxylic acid thiazol-2-ylamide (IC50: 0.016 mM) [Luo 2003]; 3-(2-iodobenzoyloxy)pyridine-2-carboxylic acid thiazol-2-ylamide (IC50: 0.00089 mM) [Luo 2003]; 3-(2-methoxybenzoyloxy)pyridine-2-carboxylic acid thiazol-2-ylamide (IC50: 0.00055 mM) [Luo 2003]; 3-(2-methylbut-2-enoylamino)pyridine-2-carboxylic acid thiazol-2-ylamide (IC50: 0.0109 mM) [Luo 2003]; 3-(2-methylbut-2-enoyloxy)pyridine-2-carboxylic acid thiazol-2-ylamide (IC50: 0.00039 mM) [Luo 2003]; 3-(2-nitrobenzoyloxy)pyridine-2-carboxylic acid thiatol-2-ylamide [Luo 2003]; 3-(3-bromo-4-fluorobenzoyloxy)pyridine-2-carboxylic acid thiazol-2-ylamide (IC50: 0.0034 mM) [Luo 2003]; 3-(3-fluorobenzoylamino)pyridine-2-carboxylic acid thiazol-2-ylamide (IC50 above 0.1 mM) [Luo 2003]; 3-(3-fluorobenzoyloxy)pyridine-2-carboxylic acid thiazol-2-ylamide (IC50 above 0.1 mM) [Luo 2003]; 3-(3-methoxy-2-nitrobenzoyloxy)pyridine-2-carboxylic acid thiazol-2-ylamide (IC50: 0.00302 mM) [Luo 2003]; 3-(3-methylbut-2-enoylamino)pyridien-2-carboxylic acid thiazol-2-ylamide (IC50: 0.00077 mM) [Luo 2003]; 3-(3-methylbut-2-enoyloxy)pyridine-2-carboxylic acid thiazol-2-ylamide (IC50: 0.00049 mM) [Luo 2003]; 3-(3-methylbut-3-enoylamino)pyridine-2-carboxylic acid thiazol-2-ylamide (IC50: 0.00467) [Luo 2003]; 3-(3-nitrobenzoyloxy)pyridine-2-carboxylic acid thiazol-2-ylamide (IC50 above 0.1 mM) [Luo 2003]; 3-(4-fluorobenzoylamino)pyridine-2-carboxylic acid thiazol-2-ylamide (IC50 above 0.1 mM) [Luo 2003]; 3-(4-fluorobenzoyloxy)pyridine-2-carboxylic acid thiazol-2-ylamide (IC50: 0.062 mM) [Luo 2003]; 3-(4-methylpent-3-enoylamino)pyridine-2-carboxylic acid thiazol-2-ylamide (IC50: 0.00014 mM) [Luo 2003]; 3-(5-methylhex-4-enoylamino)pyridine-2-carboxylic acid thiazol-2-ylamide (IC50: 0.00031 mM) [Luo 2003]
Inhibitors (-) in Saccharomyces cerevisiae: 3-(but-3-enoylamino)pyridine-2-carboxylic acid thiazol-2-ylamide (IC50: 0.00038 mM) [Luo 2003]; 3-(cyclohexanecarbonylamino)pyridine-2-carboxylic acid thiazol-2-ylamide (IC50 above 0.1 mM) [Luo 2003]; 3-(cyclohexanecarbonyloxy)pyridine-2-carboxylic acid thiazol-2-ylamide (IC50: 0.00032 mM) [Luo 2003]; 3-aminopyridine-2-carboxylic acid thiazol-2-ylamide [Luo 2003]; 3-benzoylaminopyridine-2-carboxylic acid thiazol-2-ylamide (IC5ß0 above 0.1 mM) [Luo 2003]; 3-benzoyloxypyridine-2-carboxylic acid thiazol-2-ylamide (IC50: 0.00103 mM) [Luo 2003]; 3-formylaminopyridine-2-carboxylic acid thiazol-2-ylamide (IC50: 0.00032) [Luo 2003]; 3-hexanoylaminopyridine-2-carboxylic acid thiazol-2-ylamide (IC50: 0.00062 mM) [Luo 2003]; 3-hexanoyloxypyridine-2-carboxylic acid thiazol-2-ylamide (IC50: 0.000174 mM) [Luo 2003]; 3-hydroxypyridine-2-carboxylic acid thiazol-2-ylamide (IC50: 0.00486 mM) [Luo 2003]; 3-iso-butoxycarbonylaminopyridine-2-carboxylic acid thiazol-2-ylamide (IC50: 0.0537) [Luo 2003]; 3-phenylacetylaminopyridine-2-carboxylic acid thiazol-2-ylamide (IC50: 0.00082 mM) [Luo 2003]; 3-phenylacetyloxypyridine-2-carboxylic acid thiazol-2-ylamide (IC50: 0.0002 mM) [Luo 2003]; 3-propionylaminopyridine-2-carboxylic acid thiazol-2-ylamide (IC50: 0.00035 mM) [Luo 2003]; 3-propionyloxypyridine-2-carboxylic acid thiazol-2-ylamide (IC50: 0.00038 mM) [Luo 2003]; 3-tert-butoxycarbonylaminopyridine-2-carboxylic acid thiazol-2-ylamide (IC50: 0.00335 mM) [Luo 2003]; 3-[3-(2-methoxyphenyl)acryloyloxy]pyridine-2-carboxylic acid thiazol-2-ylamide (IC50: 0.0099 mM) [Luo 2003]; fumagillin (IC50 above 0.1 mM) [Luo 2003]; Pyridine-2-carboxylic acid thiazol-2-ylamide (IC50: 0.007 mM) [Luo 2003]; 2-((1,3-thiazol-2-ylamino)carbonyl)pyridin-3-yl phenylacetate (Co(II)-form of enzyme, 50% inhibition at 0.00046 mM) [Chen 2004]; 2-((1H-1,2,4-triazol-5-ylthio)methyl)benzonitrile (Co(II)-form of enzyme, 50% inhibition at 0.00066 mM) [Chen 2004]; 4-(((3-((2-methoxyphenoxy)methyl)-1H-1,2,4-triazol-5-yl)sulfanyl)acetyl)-1,5-dimethyl-2-phenyl-1,2-dihydro-3H-pyrazol-3-one (Co(II)-form of enzyme, 50% inhibition at 0.00099 mM) [Chen 2004]; Co2+ (inhibitory above 0.0625 mM, activating below) [Chen 2004]; N-1,3-thiazol-2-ylpyridine-2-carboxamide (Co(II)-form of enzyme, 50% inhibition at 0.0071 mM) [Chen 2004]; Zn2+ (inhibitory above 0.031 mM, activating below) [Chen 2004]
IC50 in Saccharomyces cerevisiae: 0.00014 mM for 3-(4-methylpent-3-enoylamino)pyridine-2-carboxylic acid thiazol-2-ylamide (IC50: 0.00014 mM) [Luo 2003]; 0.000174 mM for 3-hexanoyloxypyridine-2-carboxylic acid thiazol-2-ylamide (IC50: 0.000174 mM) [Luo 2003]; 0.0002 mM for 3-phenylacetyloxypyridine-2-carboxylic acid thiazol-2-ylamide (IC50: 0.0002 mM) [Luo 2003]; 0.00031 mM for 3-(5-methylhex-4-enoylamino)pyridine-2-carboxylic acid thiazol-2-ylamide (IC50: 0.00031 mM) [Luo 2003]; 0.00032 mM for 3-(cyclohexanecarbonyloxy)pyridine-2-carboxylic acid thiazol-2-ylamide (IC50: 0.00032 mM) [Luo 2003]; 0.00032 mM for 3-formylaminopyridine-2-carboxylic acid thiazol-2-ylamide (IC50: 0.00032 mM) [Luo 2003]; 0.00035 mM for 3-propionylaminopyridine-2-carboxylic acid thiazol-2-ylamide (IC50: 0.00035 mM) [Luo 2003]; 0.00038 mM for 3-(but-3-enoylamino)pyridine-2-carboxylic acid thiazol-2-ylamide (IC50: 0.00038 mM) [Luo 2003]; 0.00038 mM for 3-propionyloxypyridine-2-carboxylic acid thiazol-2-ylamide (IC50: 0.00038 mM) [Luo 2003]; 0.00039 mM for 3-(2-methylbut-2-enoyloxy)pyridine-2-carboxylic acid thiazol-2-ylamide (IC50: 0.00039 mM) [Luo 2003]; 0.00049 mM for 3-(3-methylbut-2-enoyloxy)pyridine-2-carboxylic acid thiazol-2-ylamide (IC50: 0.00049 mM) [Luo 2003]; 0.00055 mM for 3-(2-methoxybenzoyloxy)pyridine-2-carboxylic acid thiazol-2-ylamide (IC50: 0.00055 mM) [Luo 2003]; 0.00062 mM for 3-hexanoylaminopyridine-2-carboxylic acid thiazol-2-ylamide (IC50: 0.00062 mM) [Luo 2003]; 0.00077 mM for 3-(3-methylbut-2-enoylamino)pyridien-2-carboxylic acid thiazol-2-ylamide (IC50: 0.00077 mM) [Luo 2003]; 0.00078 mM for 3-(2,2-dimethylpropionyloxy)pyridine-2-carboxylic acid thiazol-2-ylamide (IC50: 0.00078 mM) [Luo 2003]; 0.00082 mM for 3-phenylacetylaminopyridine-2-carboxylic acid thiazol-2-ylamide (IC50: 0.00082 mM) [Luo 2003]; 0.00089 mM for 3-(2-iodobenzoyloxy)pyridine-2-carboxylic acid thiazol-2-ylamide (IC50: 0.00089 mM) [Luo 2003]; 0.00103 mM for 3-benzoyloxypyridine-2-carboxylic acid thiazol-2-ylamide (IC50: 0.00103 mM) [Luo 2003]; 0.00302 mM for 3-(3-methoxy-2-nitrobenzoyloxy)pyridine-2-carboxylic acid thiazol-2-ylamide (IC50: 0.00302 mM) [Luo 2003]; 0.00335 mM for 3-tert-butoxycarbonylaminopyridine-2-carboxylic acid thiazol-2-ylamide (IC50: 0.00335 mM) [Luo 2003]; 0.0034 mM for 3-(3-bromo-4-fluorobenzoyloxy)pyridine-2-carboxylic acid thiazol-2-ylamide (IC50: 0.0034 mM) [Luo 2003]; 0.00467 mM for 3-(3-methylbut-3-enoylamino)pyridine-2-carboxylic acid thiazol-2-ylamide (IC50: 0.00467 mM) [Luo 2003]
IC50 in Saccharomyces cerevisiae: 0.00486 mM for 3-hydroxypyridine-2-carboxylic acid thiazol-2-ylamide (IC50: 0.00486 mM) [Luo 2003]; 0.00492 mM for 3-(2,2,2-trifluoroacetylamino)pyridine-2-carboxylic acid thiazol-2-ylamide (IC50: 0.00492 mM) [Luo 2003]; 0.007 mM for Pyridine-2-carboxylic acid thiazol-2-ylamide (IC50: 0.007 mM) [Luo 2003]; 0.0099 mM for 3-[3-(2-methoxyphenyl)acryloyloxy]pyridine-2-carboxylic acid thiazol-2-ylamide (IC50: 0.0099 mM) [Luo 2003]; 0.0109 mM for 3-(2-methylbut-2-enoylamino)pyridine-2-carboxylic acid thiazol-2-ylamide (IC50: 0.0109 mM) [Luo 2003]; 0.016 mM for 3-(2-fluorobenzoyloxy)pyridine-2-carboxylic acid thiazol-2-ylamide (IC50: 0.016 mM) [Luo 2003]; 0.0537 mM for 3-iso-butoxycarbonylaminopyridine-2-carboxylic acid thiazol-2-ylamide (IC50: 0.0537 mM) [Luo 2003]; 0.062 mM for 3-(4-fluorobenzoyloxy)pyridine-2-carboxylic acid thiazol-2-ylamide (IC50: 0.062 mM) [Luo 2003]; 0.095 mM for (3R)-amino-(2S)-hydroxyheptanoyl-Ala-Leu methyl ester (IC50: 0.095 mM) [Luo 2003]; 0.1 mM for fumagillin (IC50 above 0.1 mM) [Luo 2003]; 0.1 mM for 3-(2-fluorobenzoylamino)pyridine-2-carboxylic acid thiazol-2-ylamide (IC50 above 0.1 mM) [Luo 2003]; 0.1 mM for 3-(3-fluorobenzoylamino)pyridine-2-carboxylic acid thiazol-2-ylamide (IC50 above 0.1 mM) [Luo 2003]; 0.1 mM for 3-(3-fluorobenzoyloxy)pyridine-2-carboxylic acid thiazol-2-ylamide (IC50 above 0.1 mM) [Luo 2003]; 0.1 mM for 3-(3-nitrobenzoyloxy)pyridine-2-carboxylic acid thiazol-2-ylamide (IC50 above 0.1 mM) [Luo 2003]; 0.1 mM for 3-(4-fluorobenzoylamino)pyridine-2-carboxylic acid thiazol-2-ylamide (IC50 above 0.1 mM) [Luo 2003]; 0.1 mM for 3-(cyclohexanecarbonylamino)pyridine-2-carboxylic acid thiazol-2-ylamide (IC50 above 0.1 mM) [Luo 2003]
KM in Saccharomyces cerevisiae: 2.1 mM for Met-Ala-Ser (truncated enzyme) [Zuo 1995]; 2.1 mM for Met-Ala-Ser (37°C truncated mutant enzyme DELTA2-69) [Zuo 1995]; 2.67 mM for Met-Ala-Ser (37°C, wild-type enzyme) [Zuo 1995]; 5 mM for Met-Gly-Met-Met (37°C, truncated mutant enzyme DELTA2-69) [Zuo 1995]; 6.56 mM for Met-Gly-Met-Met (37°C, wild-type enzyme) [Zuo 1995]; 4.54 mM for Met-Ala-Ser (pH 7.4, 37°C mutant enzyme D219N) [Klinkenberg 1997]; 13.9 mM for Met-Gly-Met-Met (pH 7.4, 37°C mutant enzyme D219N) [Klinkenberg 1997]; 0.139 mM for Met-Ala-Ser-Trp (pH 7.25, 30°C) [Walker 1999b]; 1.24 mM for L-Met-PSI[C(O)S]Gly-L-Phe (Co(II)-form of enzyme, 22°C, pH 7.0) [Chen 2004]; 6.75 mM for L-Met-PSI[C(O)S]Gly-L-Phe (Zn(II)-form of enzyme, 22°C, pH 7.0) [Chen 2004]; 16 mM for L-Met-PSI[C(O)S]Gly-L-Phe (Mn(II)-form of enzyme, 22°C, pH 7.0) [Chen 2004]
kcat in Saccharomyces cerevisiae: 19.6 s-1 for Met-Ala-Ser (37°C, wild-type enzyme) [Zuo 1995]; 23.6 s-1 for Met-Gly-Met-Met (37°C, wild-type enzyme) [Zuo 1995]; 0.00325 s-1 for Met-Ala-Ser (pH 7.4, 37°C mutant enzyme D219N) [Klinkenberg 1997]; 0.0427 s-1 for Met-Gly-Met-Met (pH 7.4, 37°C mutant enzyme D219N) [Klinkenberg 1997]; 5.33 s-1 for Met-Val-Ser-His-Arg-Trp-Asp-Trp (pH 7.25, 30°C) [Walker 1999b]; 8.45 s-1 for Met-Ala-Ser-Trp (pH 7.25, 30°C) [Walker 1999b]; 3.6 s-1 for L-Met-PSI[C(O)S]Gly-L-Phe (Co(II)-form of enzyme, 22°C, pH 7.0) [Chen 2004]; 12.8 s-1 for L-Met-PSI[C(O)S]Gly-L-Phe (Zn(II)-form of enzyme, 22°C, pH 7.0) [Chen 2004]; 15.8 s-1 for L-Met-PSI[C(O)S]Gly-L-Phe (Mn(II)-form of enzyme, 22°C, pH 7.0) [Chen 2004]
Localisation in Saccharomyces cerevisiae: ribosome (methionine aminopeptidase type 1 associates primarily with the 60S ribosome subunit, lower affinity or non-specific interaction with the 40S ribosome subunit) [Vetro 2002]
Variants in Saccharomyces cerevisiae: C22S (the activity with Met-Gly-Met-Met is 116% of that of the wild-type enzyme) [Zuo 1995]; C27S (the activity with Met-Gly-Met-Met is 107% of that of the wild-type enzyme) [Zuo 1995]; C37S (the activity with Met-Gly-Met-Met is 94% of that of the wild-type enzyme) [Zuo 1995]; C40S (the activity with Met-Gly-Met-Met is 85% of that of the wild-type enzyme) [Zuo 1995]; C50S (the activity with Met-Gly-Met-Met is 99% of that of the wild-type enzyme) [Zuo 1995]; C54S (the activity with Met-Gly-Met-Met is 97% of that of the wild-type enzyme) [Zuo 1995]; DELTA2-69 (1 mol of wild-type enzyme contains 2 mol of zinc ions and at least 1 mol of cobalt ion, whereas 1 mol of the truncated methionine aminopeptidase DELTA2-69 lacking the putative zinc fingers cotains only a trace amount of zinc ions but still contains one mole of cobalt ion,the activity with Met-Gly-Met-Met is 84% of that of the wild-type enzyme) [Zuo 1995]; H62R (the activity with Met-Gly-Met-Met is 95% of that of the wild-type enzyme) [Zuo 1995]; H66R (the activity with Met-Gly-Met-Met is 84% of that of the wild-type enzyme) [Zuo 1995]; D219N (the mutant enzyme has 1000fold lower activity and a different substrate specificity when compared to wild-type enzyme. Expression of the mutant enzyme in yeast causes a slow-growth phenotype and interferes with wild-type metAP1 in a dominant manner. The mutant enzyme contains 0.43 mol of Co2+ per mol. The wild-type enzyme contains 0.75 mol of Co2+ per mol of enzyme. The mutant enzyme prefers substrates, having Ser or Pro at P1', over substrates that contain glycine and alanine at that position. The wild-type enzyme prefers substrates that have Ala, Gly, Ser or Pro at P1') [Klinkenberg 1997]; C22S (zinc finger point mutant, processing efficiency of the mutant enzyme is less than that of the wild-type enzyme in vivo. Association of the mutant enzyme with the 60S ribosome subunit is disrupted) [Vetro 2002]; DELTA2-69 (zinc-finger deletion mutant, processing efficiency of the mutant enzyme is less than that of the wild-type enzyme in vivo) [Vetro 2002]; H62R (zinc finger point mutant, processing efficiency of the mutant enzyme is less than that of the wild-type enzyme in vivo. Association of the mutant enzyme with the 60S ribosome subunit is disrupted) [Vetro 2002]; M329A (mutation produces an avarage catalytic efficiency 1.5fold higher than the native enzyme on normal substrates and cleaves substrates containing penultimate Asn, Gln, Ile, Leu, Met and Phe) [Walker 1999a]
Variants in Saccharomyces cerevisiae: S195A (mutation has no effect on substrate specificity) [Walker 1999a]; H174A (no enzymic activity, overexpression using a strong promoter in map1 null strain is lethal, overexpression using a weak promoter slightly inhibits growth) [Vetro 2005]; enzyme deletion mutant, N-terminal region (residues 2-57) is essential but not sufficient for enzyme to fully interfere with map1 null growth [Vetro 2005]
Subunits in Saccharomyces cerevisiae: x * 43269, yeast, calculation from nucleotide sequence [Chang 1992]; monomer (1 * 34000, SDS-PAGE) [Chang 1990]; x * 43000, mutant enzyme D219N, SDS-PAGE [Klinkenberg 1997]; x * 43779, MALDI-MS [Walker 1999b]; x * 44000, SDS-PAGE [Chen 2004]
Molecular weight in Saccharomyces cerevisiae: 43269 Da (x * 43269, yeast, calculation from nucleotide sequence) [Chang 1992]; 34000 Da (1 * 34000, SDS-PAGE) [Chang 1990]; 36000 Da (gel filtration) [Chang 1990]; 43000 Da (x * 43000, mutant enzyme D219N, SDS-PAGE) [Klinkenberg 1997]; 43779 Da (x * 43779, MALDI-MS) [Walker 1999b]; 44000 Da (x * 44000, SDS-PAGE) [Chen 2004]
pH optimum in Saccharomyces cerevisiae: 7 [Chang 1990]
pH range in Saccharomyces cerevisiae: 6-7.8 (about 50% of activity maximum at pH 6 and 7.8) [Chang 1990]
Temperature optimum in Saccharomyces cerevisiae: 30 °C [Chang 1990]
Temperature range in Saccharomyces cerevisiae: 20-50 °C (20°C: about 60% of activity maximum, 50°C: about 70% of activity maximum) [Chang 1990]
pI in Saccharomyces cerevisiae: 8.8 [Chang 1990]
Cloning in Saccharomyces cerevisiae: expression in Escherichia coli BL21 cells, Pichia pastoris and Saccharomyces cerevisiae, glutathione S-transferase-Met AP I fusion protein [Walker 1999b]
Purification in Saccharomyces cerevisiae: wild-type enzyme and truncated enzyme form DELTA2-69 [Zuo 1995]

Protein in Plasmodium falciparum: strains 3D7 and Dd2 [Chen 2006]; studied in [Chen 2009]; four isozymes MetAP1a, MetAP1b, MetAP1c, and MetAP2 [Trenholme 2010]; synthetic construct for expression in Escherichia coli [Calcagno 2016]
Natural substrates and products in Plasmodium falciparum: the isozymes act on peptides in the cytosol, that are N-terminal fragments from digestion of hemoglobin in the digestive vacuole. The hemoglobin-derived peptides show leucine and alanine as most abundant amino acids [Trenholme 2010]
Substrates and products in Plasmodium falciparum: Met-peptide + H2O -> Met + peptide [Chen 2006]; L-Met-L-Pro-p-nitroanilide + H2O -> L-Met + L-Pro-p-nitroanilide [Chen 2009]; the enzyme shows preference for synthetic peptides containing leucine and alanine [Trenholme 2010]; Met-Gly-Met-Met + H2O -> Gly-Met-Met + Met [Calcagno 2016]; Met-Gly-Met-Phe + H2O -> Gly-Met-Phe + Met [Calcagno 2016]; Nle-Gly-Met-Phe + H2O -> Gly-Met-Phe + norleucine (zinc-activated einzyme shows 159% of the activity with substrate Nle-Gly-Met-Phe) [Calcagno 2016]
Metals and ions in Plasmodium falciparum: MetAPs are metalloproteases [Trenholme 2010]; Zn2+ (enzyme is reliably activated by zinc ions) [Calcagno 2016]
Inhibitors (-) in Plasmodium falciparum: 1-(5-chloro-6-methyl-2-pyridin-2-yl-3,4-dihydropyrimidin-4-yl)-2-(2-sulfanylmorpholin-4-yl)ethanone [Chen 2006]; 1-(5-chloro-6-methyl-2-pyridin-2-yl-3,4-dihydropyrimidin-4-yl)-2-(2-sulfanylphenyl)ethanone [Chen 2006]; 1-(5-chloro-6-methyl-2-pyridin-2-yl-3,4-dihydropyrimidin-4-yl)-2-(4-fluoro-2-sulfanylphenyl)ethanone [Chen 2006]; 1-(5-chloro-6-methyl-2-pyridin-2-yl-3,4-dihydropyrimidin-4-yl)-2-(4-methoxy-2-sulfanylphenyl)ethanone [Chen 2006]; 1-[2-pyridin-2-yl-6-(trifluoromethyl)-3,4-dihydropyrimidin-4-yl]propane-2-thiol [Chen 2006]; 2-pyridin-2-yl-4-(trifluoromethyl)-6-[2-(trifluoromethyl)benzyl]-1,6-dihydropyrimidine [Chen 2006]; 4-(5-chloro-6-methyl-2-pyridin-2-yl-3,4-dihydropyrimidin-4-yl)morpholine [Chen 2006]; 4-(5-methoxy-2-phenyl-3,4-dihydropyrimidin-4-yl)morpholine [Chen 2006]; 4-(5-methoxy-2-pyridin-2-yl-3,4-dihydropyrimidin-4-yl)morpholine [Chen 2006]; 5-chloro-4,6-dimethyl-2-pyridin-2-yl-1,6-dihydropyrimidine [Chen 2006]; 5-chloro-4-methyl-2-pyridin-2-yl-6-pyrrolidin-1-yl-1,6-dihydropyrimidine [Chen 2006]; 5-chloro-4-methyl-6-(4-methylbenzyl)-2-pyridin-2-yl-1,6-dihydropyrimidine [Chen 2006]; 5-chloro-6-(2-ethylphenyl)-4-methyl-2-pyridin-2-yl-1,6-dihydropyrimidine (highly selective inhibitor) [Chen 2006]; 5-methoxy-2-phenyl-6-pyrrolidin-1-yl-1,6-dihydropyrimidine [Chen 2006]; 5-methoxy-2-pyridin-2-yl-3,4-dihydropyrimidin-4-ol [Chen 2006]; 5-methoxy-2-pyridin-2-yl-6-pyrrolidin-1-yl-1,6-dihydropyrimidine [Chen 2006]; 5-methoxy-6,6-dimethyl-2-pyridin-2-yl-1,6-dihydropyrimidine [Chen 2006]; 5-methoxy-6-methyl-2-phenyl-1,6-dihydropyrimidine [Chen 2006]; 5-methoxy-6-methyl-6-phenyl-2-pyridin-2-yl-1,6-dihydropyrimidine [Chen 2006]; 5-methoxy-6-[(4-methoxyphenyl)sulfanyl]-2-pyridin-2-yl-1,6-dihydropyrimidine [Chen 2006]; 6-(2-chlorobenzyl)-2-pyridin-2-yl-4-(trifluoromethyl)-1,6-dihydropyrimidine [Chen 2006]; 6-(benzylsulfanyl)-5-chloro-4-methyl-2-pyridin-2-yl-1,6-dihydropyrimidine [Chen 2006]; 6-(phenylsulfanyl)-2-pyridin-2-yl-4-(trifluoromethyl)-1,6-dihydropyrimidine [Chen 2006]; 6-benzyl-2-pyridin-2-yl-4-(trifluoromethyl)-1,6-dihydropyrimidine [Chen 2006]; 6-benzyl-5-chloro-4-methyl-2-pyridin-3-yl-1,6-dihydropyrimidine [Chen 2006]; 6-[(2,4-dichlorophenyl)sulfanyl]-5-methoxy-2-pyridin-2-yl-1,6-dihydropyrimidine [Chen 2006]; 6-[(4-methoxyphenyl)sulfanyl]-2-pyridin-2-yl-4-(trifluoromethyl)-1,6-dihydropyrimidine [Chen 2006]; N-(2-aminoethyl)-N'-[5-chloro-6-methyl-2-pyridin-2-yl-4-[5-(trifluoromethyl)pyridin-2-yl]-3,4-dihydropyrimidin-4-yl]ethane-1,2-diamine [Chen 2006]
Inhibitors (-) in Plasmodium falciparum: N-(2-aminoethyl)-N'-[5-chloro-6-methyl-2-pyridin-3-yl-4-[5-(trifluoromethyl)pyridin-2-yl]-3,4-dihydropyrimidin-4-yl]ethane-1,2-diamine [Chen 2006]; N-(2-aminoethyl)-N'-[5-chloro-6-methyl-2-pyridin-4-yl-4-[5-(trifluoromethyl)pyridin-2-yl]-3,4-dihydropyrimidin-4-yl]ethane-1,2-diamine [Chen 2006]; fumagillin [Chen 2009]; fumarranol [Chen 2009]; TNP-470 [Chen 2009]; fumagillin (targets MetAP2, no binding to MetAP1 isozymes) [Trenholme 2010]; fumarranol (binds to MetAP2 noncovalently and reversibly) [Trenholme 2010]; identification of pyridinyl-pyrimidine inhibitors with selectivity to isozyme MetAP1b before MetAP1a and MetAP1c [Trenholme 2010]; TNP-470 (a fumagillin derivative, targets MetAP2, no binding to MetAP1 isozymes) [Trenholme 2010]; XC-11 (a pyridinyl-pyrimidine inhibitor selective for MetAP1b) [Trenholme 2010]
IC50 in Plasmodium falciparum: 0.000112 mM for 5-chloro-6-(2-ethylphenyl)-4-methyl-2-pyridin-2-yl-1,6-dihydropyrimidine [Chen 2006]; 0.000152 mM for 4-(5-chloro-6-methyl-2-pyridin-2-yl-3,4-dihydropyrimidin-4-yl)morpholine [Chen 2006]; 0.000158 mM for 5-chloro-4-methyl-6-(4-methylbenzyl)-2-pyridin-2-yl-1,6-dihydropyrimidine [Chen 2006]; 0.000199 mM for N-(2-aminoethyl)-N'-[5-chloro-6-methyl-2-pyridin-2-yl-4-[5-(trifluoromethyl)pyridin-2-yl]-3,4-dihydropyrimidin-4-yl]ethane-1,2-diamine [Chen 2006]; 0.000521 mM for 5-chloro-4-methyl-2-pyridin-2-yl-6-pyrrolidin-1-yl-1,6-dihydropyrimidine [Chen 2006]; 0.000843 mM for 5-chloro-4,6-dimethyl-2-pyridin-2-yl-1,6-dihydropyrimidine [Chen 2006]; 0.000938 mM for 6-(benzylsulfanyl)-5-chloro-4-methyl-2-pyridin-2-yl-1,6-dihydropyrimidine [Chen 2006]; 0.00102 mM for 1-(5-chloro-6-methyl-2-pyridin-2-yl-3,4-dihydropyrimidin-4-yl)-2-(4-methoxy-2-sulfanylphenyl)ethanone [Chen 2006]; 0.00104 mM for 6-[(2,4-dichlorophenyl)sulfanyl]-5-methoxy-2-pyridin-2-yl-1,6-dihydropyrimidine [Chen 2006]; 0.00106 mM for 6-(2-chlorobenzyl)-2-pyridin-2-yl-4-(trifluoromethyl)-1,6-dihydropyrimidine [Chen 2006]; 0.00106 mM for 6-benzyl-2-pyridin-2-yl-4-(trifluoromethyl)-1,6-dihydropyrimidine [Chen 2006]; 0.00107 mM for 2-pyridin-2-yl-4-(trifluoromethyl)-6-[2-(trifluoromethyl)benzyl]-1,6-dihydropyrimidine [Chen 2006]; 0.00111 mM for 6-(phenylsulfanyl)-2-pyridin-2-yl-4-(trifluoromethyl)-1,6-dihydropyrimidine [Chen 2006]; 0.00113 mM for 5-methoxy-6-[(4-methoxyphenyl)sulfanyl]-2-pyridin-2-yl-1,6-dihydropyrimidine [Chen 2006]; 0.00118 mM for 1-[2-pyridin-2-yl-6-(trifluoromethyl)-3,4-dihydropyrimidin-4-yl]propane-2-thiol [Chen 2006]; 0.00123 mM for 6-[(4-methoxyphenyl)sulfanyl]-2-pyridin-2-yl-4-(trifluoromethyl)-1,6-dihydropyrimidine [Chen 2006]; 0.00124 mM for 1-(5-chloro-6-methyl-2-pyridin-2-yl-3,4-dihydropyrimidin-4-yl)-2-(4-fluoro-2-sulfanylphenyl)ethanone [Chen 2006]; 0.00154 mM for 1-(5-chloro-6-methyl-2-pyridin-2-yl-3,4-dihydropyrimidin-4-yl)-2-(2-sulfanylphenyl)ethanone [Chen 2006]; 0.0017 mM for 5-methoxy-6,6-dimethyl-2-pyridin-2-yl-1,6-dihydropyrimidine [Chen 2006]; 0.00217 mM for 5-methoxy-6-methyl-6-phenyl-2-pyridin-2-yl-1,6-dihydropyrimidine [Chen 2006]; 0.00312 mM for 1-(5-chloro-6-methyl-2-pyridin-2-yl-3,4-dihydropyrimidin-4-yl)-2-(2-sulfanylmorpholin-4-yl)ethanone [Chen 2006]; 0.00513 mM for 4-(5-methoxy-2-pyridin-2-yl-3,4-dihydropyrimidin-4-yl)morpholine [Chen 2006]; 0.00791 mM for 5-methoxy-2-pyridin-2-yl-6-pyrrolidin-1-yl-1,6-dihydropyrimidine [Chen 2006]
IC50 in Plasmodium falciparum: 0.1 mM for 4-(5-methoxy-2-phenyl-3,4-dihydropyrimidin-4-yl)morpholine (IC50 above 0.1 mM) [Chen 2006]; 0.1 mM for 5-methoxy-2-phenyl-6-pyrrolidin-1-yl-1,6-dihydropyrimidine (IC50 above 0.1 mM) [Chen 2006]; 0.1 mM for 5-methoxy-2-pyridin-2-yl-3,4-dihydropyrimidin-4-ol (IC50 above 0.1 mM) [Chen 2006]; 0.1 mM for 5-methoxy-6-methyl-2-phenyl-1,6-dihydropyrimidine (IC50 above 0.1 mM) [Chen 2006]; 0.1 mM for 6-benzyl-5-chloro-4-methyl-2-pyridin-3-yl-1,6-dihydropyrimidine (IC50 above 0.1 mM) [Chen 2006]; 0.1 mM for N-(2-aminoethyl)-N'-[5-chloro-6-methyl-2-pyridin-3-yl-4-[5-(trifluoromethyl)pyridin-2-yl]-3,4-dihydropyrimidin-4-yl]ethane-1,2-diamine (IC50 above 0.1 mM) [Chen 2006]; 0.1 mM for N-(2-aminoethyl)-N'-[5-chloro-6-methyl-2-pyridin-4-yl-4-[5-(trifluoromethyl)pyridin-2-yl]-3,4-dihydropyrimidin-4-yl]ethane-1,2-diamine (IC50 above 0.1 mM) [Chen 2006]; 0.002 mM for fumarranol (in 20 mM Tris-HCl (pH 7.1) and 100 mM KCl, at 37°C) [Chen 2009]; 0.116 mM for TNP-470 (in 20 mM Tris-HCl (pH 7.1) and 100 mM KCl, at 37°C) [Chen 2009]; 0.0007 mM for XC-11 (isozyme MetAP1b) [Trenholme 2010]
KM in Plasmodium falciparum: 0.3273 mM for Met-peptide [Chen 2006]; 1.061 mM for Met-Gly-Met-Met (presence of 0.1 mM Co2+, pH 7.5, 37°C) [Calcagno 2016]; 1.662 mM for Met-Gly-Met-Met (presence of 0.1 mM Zn2+, pH 7.5, 37°C) [Calcagno 2016]
kcat in Plasmodium falciparum: 0.232 s-1 for Met-peptide [Chen 2006]; 6.07 s-1 for Met-Gly-Met-Met (presence of 0.1 mM Zn2+, pH 7.5, 37°C) [Calcagno 2016]; 9.13 s-1 for Met-Gly-Met-Met (presence of 0.1 mM Co2+, pH 7.5, 37°C) [Calcagno 2016]
kcat/KM in Plasmodium falciparum: 3.65 mM-1 s-1 for Met-Gly-Met-Met (presence of 0.1 mM Zn2+, pH 7.5, 37°C) [Calcagno 2016]; 8.6 mM-1 s-1 for Met-Gly-Met-Met (presence of 0.1 mM Co2+, pH 7.5, 37°C) [Calcagno 2016]
Function in Plasmodium falciparum: malfunction (blockade of the isozymes can is lethal to cell proliferation) [Trenholme 2010]; physiological function (MetAP functions in the catalytic removal of N-terminal initiator methionine residues from proteins during sythesis, which is essential for the correct folding and trafficking of proteins) [Trenholme 2010]
Localisation in Plasmodium falciparum: cytosol [Trenholme 2010]
Source tissue in Plasmodium falciparum: Plasmodium falciparum life cycle overview [Trenholme 2010]; trophozoite (expression of isozymes MetAP1a, MetAP1b, and MetAP2, and of isozyme MetAP1c in the late trophozoite) [Trenholme 2010]
Variants in Plasmodium falciparum: C316S (51% of wild-type activity in presence of Zn2+) [Calcagno 2016]
Subunits in Plasmodium falciparum: type 2 MetAPs contain a 60 amino acid insertion near the catalytic domain, while MetAP1s do not [Trenholme 2010]; x * 59868, calculated from sequence [Calcagno 2016]
Molecular weight in Plasmodium falciparum: 72000 Da (MetAP2 overexpressed in Escherichia coli has an apparent molecular weight of 72000Da) [Chen 2009]; 90000 Da (MetAP2 overexpressed in Saccharomyces cerevisiae is approximately 90000 Da) [Chen 2009]
pH optimum in Plasmodium falciparum: 7.4 [Trenholme 2010]
pH range in Plasmodium falciparum: 6-7.4 (inactive below pH 6.0, optimal activity at pH 7.4) [Trenholme 2010]
Cloning in Plasmodium falciparum: expressed in Escherichia coli [Chen 2006]; expressed in Escherichia coli strain BL21, Saccharomyces cerevisiae strain INVSc1, and insect cells, none of the recombinant forms of MetAP2 exhibits enzymatic activity [Chen 2009]; isozymes MetAP1a, MetAP1b, MetAP1c, and MetAP2 are encoded on chromosomes 5, 10, 8, and 14 [Trenholme 2010]; expression in Escherichia coli [Calcagno 2016]
Application in Plasmodium falciparum: drug development (the isoyzmes are targets for the development of antimalarial drugs, and ienzyme inhibitors may be useful as anticancer compounds) [Trenholme 2010]; synthesis (the covalently immobilized enzyme bound to iminodiacetic acid-agarose or chloroacetamido-hexyl-agarose shows long-term stability and allows a continuous, heterogenous processing of N-terminal methionines, for example, in recombinant proteins. Activation by zinc avoids the introduction of heavy metals with toxicological liabilities and oxidative potential into biotechnological processes) [Calcagno 2016]
Names used in Plasmodium falciparum: MetAP1b [Chen 2006, Trenholme 2010]; methionine aminopeptidase 1b [Chen 2006, Calcagno 2016]; MetAP2 [Chen 2009, Trenholme 2010]; methionine aminopeptidase 2 [Chen 2009]; MetAP1a [Trenholme 2010]; MetAP1c [Trenholme 2010]; methionine aminopeptidase [Trenholme 2010]

References:
[Tsunasawa 1985] Tsunasawa, S.; Stewart, J.W.; Sherman, F. Amino-terminal processing of mutant forms of yeast iso-1-cytochrome c. The specificities of methionine aminopeptidase and acetyltransferase (1985), J. Biol. Chem., 260, 5382-5391.
[Chang 1992] Chang, Y.H.; Teichert, U.; Smith, J.A. Molecular cloning, sequencing, deletion, and overexpression of a methionine aminopeptidase gene from Saccharomyces cerevisiae (1992), J. Biol. Chem., 267, 8007-8011.
[Chang 1990] Chang, Y.H.; Teichert, U.; Smith, J.A. Purification and characterization of a methionine aminopeptidase from Saccharomyces cerevisiae (1990), J. Biol. Chem., 265, 19892-19897.
[Zuo 1995] Zuo, S.; Guo, Q.; Ling, C.; Chang, Y.H. Evidence that two zinc fingers in the methionine aminopeptidase from Saccharomyces cerevisiae are important for normal growth (1995), Mol. Gen. Genet., 246, 247-253.
[Klinkenberg 1997] Klinkenberg, M.; Ling, C.; Chang, Y.H. A dominant negative mutation in Saccharomyces cerevisiae methionine aminopeptidase-1 affects catalysis and interferes with the function of methionine aminopeptidase-2 (1997), Arch. Biochem. Biophys., 347, 193-200.
[Vetro 2002] Vetro, J.A.; Chang, Y.H. Yeast methionine aminopeptidase type 1 is ribosome-associated and requires its N-terminal zinc finger domain for normal function in vivo (2002), J. Cell. Biochem., 85, 678-688.
[Luo 2003] Luo, Q.L.; Li, J.Y.; Liu, Z.Y.; Chen, L.L.; Li, J.; Qian, Z.; Shen, Q.; Li, Y.; Lushington, G.H.; Ye, Q.Z.; Nan, F.J. Discovery and structural modification of inhibitors of methionine aminopeptidases from Escherichia coli and Saccharomyces cerevisiae (2003), J. Med. Chem., 46, 2631-2640.
[Walker 1999a] Walker, K.W.; Bradshaw, R.A. Yeast methionine aminopeptidase I. Alteration of substrate specificity by site-directed mutagenesis (1999), J. Biol. Chem., 274, 13403-13409.
[Walker 1999b] Walker, K.W.; Yi, E.; Bradshaw, R.A. Yeast (Saccharomyces cerevisiae) methionine aminopeptidase I: rapid purification and improved activity assay (1999), Biotechnol. Appl. Biochem., 29, 157-163.
[Chen 2004] Chen, L.L.; Li, J.; Li, J.Y.; Luo, Q.L.; Mao, W.F.; Shen, Q.; Nan, F.J.; Ye, Q.Z. Type I methionine aminopeptidase from Saccharomyces cerevisiae is a potential target for antifungal drug screening (2004), Acta Pharmacol. Sin., 25, 907-914.
[Vetro 2005] Vetro, J.A.; Dummitt, B.; Micka, W.S.; Chang, Y.H. Evidence of a dominant negative mutant of yeast methionine aminopeptidase type 2 in Saccharomyces cerevisiae (2005), J. Cell. Biochem., 94, 656-668.
[Chen 2006] Chen, X.; Chong, C.R.; Shi, L.; Yoshimoto, T.; Sullivan, D.J.; Liu, J.O. Inhibitors of Plasmodium falciparum methionine aminopeptidase 1b possess antimalarial activity (2006), Proc. Natl. Acad. Sci. USA, 103, 14548-14553.
[Chen 2009] Chen, X.; Xie, S.; Bhat, S.; Kumar, N.; Shapiro, T.A.; Liu, J.O. Fumagillin and fumarranol interact with P. falciparum methionine aminopeptidase 2 and inhibit malaria parasite growth in vitro and in vivo (2009), Chem. Biol., 16, 193-202.
[Trenholme 2010] Trenholme, K.R.; Brown, C.L.; Skinner-Adams, T.S.; Stack, C.; Lowther, J.; To, J.; Robinson, M.W.; Donnelly, S.M.; Dalton, J.P.; Gardiner, D.L. Aminopeptidases of malaria parasites: new targets for chemotherapy (2010), Infect. Disord. Drug Targets, 10, 217-225.
[Calcagno 2016] Calcagno, S.; Klein, C.D. N-Terminal methionine processing by the zinc-activated Plasmodium falciparum methionine aminopeptidase 1b (2016), Appl. Microbiol. Biotechnol., 100, 7091-7102 .